bceAB
Bacillus subtilis 168, DBTBS 4.1

Genes
Genes Synonyms Direction Genome position Function COG ID
bceA
- 3111327..3112088 COG1136V
bceB
- 3109397..3111337

 

Operon evidence: Northern blot analysis (~2.7 kb)
Reference: Mascher T, et al. (2003)
Comments: An antibiotics, bacitracin, induces bceAB operon in the wild type strain.

Promoters

Binding factor Regulation Location Absolute position Binding seq.(cis-element) Experimental evidence
BceR Positive -95:+-50 3112164..3112209 AACATGTCATAAGCGTGTGACGAAAATGTCACATGCTTTTCTTTTT Mascher T, et al. (2003): DP,HB
Ohki R, et al. (2003): FT,DP
Bernard R, et al. (2003): RT-PCR
SigA Promoter -52:+10 3112105..3112166 TTTTGTTCGCCGTATCGAAGGAAAAGCCCGGCATTCCTTTTTATAATGAGATTATCCAATAT Ohki R, et al. (2003): PE

Terminator

Terminator sequence Absolute position Position from stop codon Free energy [kcal/mol] Downstream of
AACATGTCATAAGCGTGTGACGAAAATGTCACATGCTTTTCTTTTTTGTTC
            >>>>>>>>>      <<<<<<<<<
3112174..3112197
-870..-847
-15.9
bceA
